Organism: Homo sapiens
Source: PhosphoSitePlus regulatory sites

Modified sites with a known effect (2):
- S151 phosphorylation: PLECPLSsPKGVLFS | function: molecular association, regulation | protein binding: PPP1CA (disrupted) | PMID 16669629
- S159 phosphorylation: PKGVLFSsKSAEVCK | function: molecular association, regulation | protein binding: PPP1CA (disrupted) | PMID 16669629

Protein: AKAP1 (A-kinase anchoring protein 1)
Protein type: Adaptor/scaffold; Membrane protein, integral; Mitochondrial; RNA-binding
UniProt: Q92667
